Heme O biosynthesis in Brucella melitensis biotype 1 (strain ATCC 23456 / CCUG 17765 / NCTC 10094 / 16M)

Class: Porphyrin-containing compound metabolism

Sub-pathway: heme O from protoheme
Step 1 of 1: Protoheme IX farnesyltransferase, gene ctaB (BMEI1464), UniProt P67053, EC 2.5.1.141
  heme b + (2E,6E)-farnesyl diphosphate + H2O = Fe(II)-heme o + diphosphate [RHEA:28070]
  Location: Cell inner membrane; Multi-pass membrane protein
  Function: Converts heme B (protoheme IX) to heme O by substitution of the vinyl group on carbon 2 of heme B porphyrin ring with a hydroxyethyl farnesyl side group.
  Evidence for the pathway: by sequence model
